homofuraneol biosynthesis (MetaCyc pathway; reactions matched in BKMS-react)

- no enzyme assigned: D-ribose + glycine = norfuraneol + H2O + glycine
   note: This is a hypothetical Maillard reaction between ribose and glycine, resulting in production of |FRAME: CPD-10204| |CITS: [27865643]|.; natural substrates
   ids: MetaCyc RXN-18819
-  (EC SPONTANEOUS): norfuraneol + acetaldehyde = (2E)-2-ethylidene-4-hydroxy-5-methyl-3(2H)-furanone + H2O
   note: This Knoevenagel condensation occurs spontaneously, and has been verified experimentally. The authors suggested that it is unlikely that the reaction is catalyzed by an enzyme, although they could not exclude this possibility |CITS: [27865643]|.; natural substrates
   ids: MetaCyc RXN-9560
- 2-methylene-furan-3-one reductase (EC 1.3.1.105): homofuraneol + NADP+ = (2E)-2-ethylidene-4-hydroxy-5-methyl-3(2H)-furanone + NADPH + H+
   note: natural substrates
   ids: MetaCyc RXN-9564
Gene names in square brackets are Swiss-Prot proteins with that EC number.